Ethanolamine utilization protein EutN (eutN, b2456, UniProt P0AEJ8)

Organism: Escherichia coli K-12 MG1655
General function: ethanolamine catabolic process
Specific function: May be involved in the formation of a specific microcompartment in the cell in which the metabolism of potentially toxic by-products takes place.

Gene Ontology:
Function: cellular response to DNA damage stimulus; ethanolamine catabolic process